Curated model of A. baumannii ATCC 19606 (BioModels MODEL2406250008): Pentose phosphate pathway; rn01100 Metabolic pathways; rn01120 Microbial metabolism in diverse environments; rn01200 Carbon metabolism
Organism: Acinetobacter baumannii ATCC 19606 = CIP 70.34 = JCM 6841
2 reactions and 2 genes.

1. 6-Phospho-D-gluconate hydro-lyase(2-dehydro-3-deoxy-6-phospho-D-gluconate-forming) (R02036), EC 4.2.1.12
   6-Phospho-D-gluconate -> 2-Dehydro-3-deoxy-6-phospho-D-gluconate + H2O  (cytoplasm)
   Genes: PROKKA_00633

2. 2-dehydro-3-deoxy-6-phospho-D-gluconate D-glyceraldehyde-3-phosphate-lyase (pyruvate-forming) (R05605), EC 4.1.2.14, 4.1.2.55
   2-Dehydro-3-deoxy-6-phospho-D-gluconate -> Pyruvate + D-Glyceraldehyde 3-phosphate  (cytoplasm)
   Genes: PROKKA_00632